tnfrsf11b (ZFIN:ZDB-GENE-081104-76)
Organism: Danio rerio
Type: Gene Ontology causal activity model

Annotated activities:
- tnfrsf11b acts causally upstream of or within response to mechanical stimulus [PMID 23632157]